Transcriptional regulatory protein ZraR (zraR, b4004, UniProt P14375)

Organism: Escherichia coli K-12 MG1655
General function: transcription, DNA-templated
Specific function: Member of the two-component regulatory system ZraS/ZraR. When activated by ZraS it acts in conjunction with sigma-54 to regulate the expression of zraP. Positively autoregulates the expression of the zraSR operon.

Gene Ontology
Function: ATP binding; cytoplasm; DNA binding; phosphorelay response regulator activity; phosphorelay signal transduction system; regulation of transcription, DNA-templated; sequence-specific DNA binding; sequence-specific DNA binding transcription factor activity; transcription regulatory region DNA binding; transcription, DNA-templated